 nocardin A, nocardin B, nocardin C, nocardin D and 1 more biosynthetic gene cluster from Nocardia (MIBiG BGC0003376)

Organism: Nocardia (NCBI taxon 1817)
Biosynthetic class: NRPS, Type I
Locus: PZ096332. Evidence linking the locus to the compound: Knock-out studies [doi:10.1021/acs.orglett.6c00786]
Annotation: completeness complete, quality questionable.

Compounds
-  nocardin A: C54H91N7O9, 981.6878 Da; SMILES O=C(N[C@@H](CC(C)C)C(O[C@H](C)[C@H](NC(CCCCCCCCCCCCC)=O)C(N[C@H](C)C(N[C@@H](CC(C)C)C(N[C@@H](CC(C)C)C(NC1C(C)CC)=O)=O)=O)=O)=O)[C@@H](NC1=O)CC2=CC=CC=C2; bioactivity: Antiviral; structure evidence: X-ray crystallography [doi:10.1021/acs.orglett.6c00786]; MS/MS [doi:10.1021/acs.orglett.6c00786]; NMR [doi:10.1021/acs.orglett.6c00786]
- nocardin B: C53H89N7O9, 967.6722 Da; SMILES O=C(N[C@@H](CC(C)C)C(O[C@H](C)[C@H](NC(CCCCCCCCCCCCC)=O)C(N[C@H](C)C(N[C@@H](CC(C)C)C(N[C@@H](CC(C)C)C(NC1C(C)C)=O)=O)=O)=O)=O)[C@@H](NC1=O)CC2=CC=CC=C2; bioactivity: Antiviral; structure evidence: X-ray crystallography [doi:10.1021/acs.orglett.6c00786]; MS/MS [doi:10.1021/acs.orglett.6c00786]; NMR [doi:10.1021/acs.orglett.6c00786]
- nocardin C:  C56H95N7O9, 1009.7191 Da; SMILES O=C(N[C@@H](CC(C)C)C(O[C@H](C)[C@H](NC(CCCCCCCCCCCCCCC)=O)C(N[C@H](C)C(N[C@@H](CC(C)C)C(N[C@@H](CC(C)C)C(NC1C(C)CC)=O)=O)=O)=O)=O)[C@@H](NC1=O)CC2=CC=CC=C2; bioactivity: Antiviral (tested, not observed); structure evidence: X-ray crystallography [doi:10.1021/acs.orglett.6c00786]; MS/MS [doi:10.1021/acs.orglett.6c00786]; NMR [doi:10.1021/acs.orglett.6c00786]
- nocardin D: C56H95N7O9, 1009.7191 Da; SMILES O=C(N[C@@H](CC(C)C)C(O[C@H](C)[C@H](NC(CCCCCCCCCCCCCCC)=O)C(N[C@H](C)C(N[C@@H](CC(C)C)C(N[C@@H](CC(C)C)C(NC1CC(C)C)=O)=O)=O)=O)=O)[C@@H](NC1=O)CC2=CC=CC=C2; bioactivity: Antiviral (tested, not observed); structure evidence: X-ray crystallography [doi:10.1021/acs.orglett.6c00786]; MS/MS [doi:10.1021/acs.orglett.6c00786]; NMR [doi:10.1021/acs.orglett.6c00786]
- nocardin E: C55H93N7O9, 995.7035 Da; SMILES O=C(N[C@@H](CC(C)C)C(O[C@H](C)[C@H](NC(CCCCCCCCCCCCCCC)=O)C(N[C@H](C)C(N[C@@H](CC(C)C)C(N[C@@H](CC(C)C)C(NC1C(C)C)=O)=O)=O)=O)=O)[C@@H](NC1=O)CC2=CC=CC=C2; structure evidence: X-ray crystallography [doi:10.1021/acs.orglett.6c00786]; MS/MS [doi:10.1021/acs.orglett.6c00786]; NMR [doi:10.1021/acs.orglett.6c00786]

Enzyme order: ncdA->ncdB => Nocardins A-E [doi:10.1021/acs.orglett.6c00786]

References: doi:10.1021/acs.orglett.6c00786